LAMTOR2 (Homo sapiens): relations recorded in Comparative Toxicogenomics Database
Gene-to-gene relations here were derived automatically, often by joining two papers through a shared chemical. They need not mean that one gene acts on the other.

LAMTOR2 has its expression controlled by FGF2 [PMID 37664457].
LAMTOR2 has its state changed by AQP7 [PMID 11972053, 32406909]; AQP9 [PMID 11972053, 19341753, 32406909]; AS3MT [PMID 28537708, 32406909]; CTSL [PMID 23968587, 32406909]; GSTO1 [PMID 16930657, 32406909]; PNP [PMID 12928150, 19248796, 32406909]; SLCO1B1 [PMID 16479312, 32406909].
LAMTOR2 is affected by (-)-epigallocatechin 3-gallate [PMID 22079256]; 2,2',4,4'-Tetrabromodiphenyl ether [PMID 31675489]; 2,4,6-tribromophenol [PMID 31675489]; 3,3',5,5'-tetrabromobisphenol A [PMID 31675489]; 5-aza-2'-deoxycytidine [PMID 23300844]; Bisphenol B [PMID 34186270]; all-trans-retinoic acid [PMID 33167477]; aristolochic acid A [PMID 33212167]; arsenite(3-) [PMID 32406909]; bis(2-ethylhexyl) phthalate [PMID 28412506]; bisphenol A [PMID 25912373, 31675489, 33376534, 35598803, 37567409]; chloropicrin [PMID 26352163]; cisplatin [PMID 23300844, 27392435]; cobalt dichloride [PMID 19376846]; copper(II) sulfate [PMID 19549813]; cyclosporin A [PMID 27989131]; decabromodiphenyl ether [PMID 31675489]; doxorubicin [PMID 29803840]; ivermectin [PMID 32959892]; menadione [PMID 20044591]; methyl methanesulfonate [PMID 23649840]; potassium chromate [PMID 22079256]; sarin [PMID 19522546]; testosterone [PMID 33359661]; valproic acid [PMID 23179753, 25064622, 25979313, 27188386].
LAMTOR2 is in a complex with G3BP1.